Molybdopterin biosynthesis in Shewanella baltica (strain OS223)

Class: Cofactor biosynthesis

Member: Cyclic pyranopterin monophosphate synthase, gene moaC (Sbal223_0282), UniProt B8E478, EC 4.6.1.17
  (8S)-3',8-cyclo-7,8-dihydroguanosine 5'-triphosphate = cyclic pyranopterin phosphate + diphosphate [RHEA:49580]
  Function: Catalyzes the conversion of (8S)-3',8-cyclo-7,8-dihydroguanosine 5'-triphosphate to cyclic pyranopterin monophosphate (cPMP).
  Evidence for the pathway: by sequence model
